Organism: Mycobacterium avium 104
Source: RegPrecise 3
Regulator type: RNA regulatory element
Size: 5 genes in 3 operons
Method: comparative genomics reconstruction; positions are relative to the first gene's start codon

Regulated operons:
Operon MAV_0557-cbtA-phoE
  Element: GAATTTGGTGAAACT... at -100 (score 19.6)
  MAV_0557: Hypothetical protein
  cbtA (MAV_0558): Predicted cobalt transporter CbtA
  phoE (MAV_0559): Probable phosphoglycerate mutase
Operon metE
  Element: CATCGAGCGAAGCAA... at -378 (score 65.6)
  metE (MAV_1262): 5-methyltetrahydropteroyltriglutamate--homocysteine methyltransferase (EC 2.1.1.14)
Operon cbtG
  Element: ATGTCACCCGTAAGG... at -307 (score 77.5)
  cbtG (MAV_1329): Predicted cobalt transporter

Regulon: Cobalamin regulon
Biological process: Cobalamin biosynthesis
Effector: Adenosylcobalamin
Regulator family: RF00174
Regulog: Cobalamin - Mycobacteriaceae
